A compound

[Classification]
  Anatomical Therapeutic Chemical (ATC) classification > A ALIMENTARY TRACT AND METABOLISM > A03 DRUGS FOR FUNCTIONAL GASTROINTESTINAL DISORDERS > A03A DRUGS FOR FUNCTIONAL GASTROINTESTINAL DISORDERS > A03AX Other drugs for functional gastrointestinal disorders > A03AX13 Silicones

This compound is Silicon.
KEGG compound C06263
Also called: Si

[Comment]
  ATC code: A03AX13
  Drug group: DG00051

[Cross-references]
  PubChem: 8501
  ChEBI: 27573
